A compound

Properties:
* Formula: C6H14N2O
* Exact mass: 130.1106
* Mol weight: 130.19

Reactions:
* Acetyl-CoA + Putrescine <=> CoA + this compound (R01154, EC 2.3.1.57)
* this compound + H2O <=> Acetate + Putrescine (R01156, EC 3.5.1.62)
* this compound + H2O + Oxygen <=> N4-Acetylaminobutanal + Ammonia + Hydrogen peroxide (R04025, EC 1.4.3.4)

Pathways:
* Arginine and proline metabolism (map00330)
* Metabolic pathways (map01100)

Modules:
* GABA biosynthesis, eukaryotes, putrescine => GABA (M00135)

The compound described above: N-Acetylputrescine
KEGG compound C02714

Cross-references:
* CAS: 5699-41-2
* PubChem: 5677
* ChEBI: 17768
* PDB-CCD: X5A[PDBj]
* J-GLOBAL: J367.698F
